ARSK (Homo sapiens): relations recorded in HumanCyc
Pathway Commons derived these pairs by rule from the database's reactions. Any PMIDs belong to those reactions, and may not test the pair.

ARSK catalyses a step that follows the step catalysed by SULT1A2 [PMID 447677]; SULT2A1 [PMID 10854859, 11377982]; SULT2B1 [PMID 9799594, 16855051].
ARSK catalyses a step that precedes the step catalysed by HSD3B1 [PMID 2770297]; HSD3B2 [PMID 2770297]; PAPSS1 [PMID 9668121]; PAPSS2 [PMID 9668121]; SULT1A2 [PMID 447677]; SULT2A1 [PMID 10854859, 11377982]; SULT2B1 [PMID 9799594, 16855051].
ARSK controls consumption of aryl sulfate; dehydroepiandrosterone sulfate(1-).
ARSK controls production of dehydroepiandrosterone; phenols; sulfate.